RHEA:65136: 1-(10Z-heptadecenoyl)-sn-glycero-3-phosphoethanolamine + (9Z)-octadecenoyl-CoA = 1-(10Z-heptadecenoyl)-2-(9Z-octadecenoyl)-sn-glycero-3-phosphoethanolamine + CoA

Participants:
- 1-(10Z-heptadecenoyl)-sn-glycero-3-phosphoethanolamine [1-(10Z-heptadecenoyl)-sn-glycero-3-phosphoethanolamine zwitterion]: CHEBI:149768; formula C22H44NO7P, charge 0; SMILES CCCCCC/C=C\CCCCCCCCC(=O)OC[C@@H](O)COP(=O)([O-])OCC[NH3+]
- (9Z)-octadecenoyl-CoA [oleoyl-CoA(4−)]: CHEBI:57387; formula C39H64N7O17P3S, charge -4; SMILES CCCCCCCC/C=C\CCCCCCCC(=O)SCCNC(=O)CCNC(=O)[C@H](O)C(C)(C)COP(=O)([O-])OP(=O)([O-])OC[C@H]1O[C@@H](n2cnc3c(N)ncnc32)[C@H](O)[C@@H]1OP(=O)([O-])[O-]
- 1-(10Z-heptadecenoyl)-2-(9Z-octadecenoyl)-sn-glycero-3-phosphoethanolamine [1-(10Z-heptadecenoyl)-2-(9Z-octadecenoyl)-sn-glycero-3-phosphoethanolamine zwitterion]: CHEBI:156344; formula C40H76NO8P, charge 0; SMILES CCCCCC/C=C\CCCCCCCCC(=O)OC[C@H](COP(=O)([O-])OCC[NH3+])OC(=O)CCCCCCC/C=C\CCCCCCCC
- CoA [coenzyme A(4−)]: CHEBI:57287; formula C21H32N7O16P3S, charge -4; SMILES CC(C)(COP(=O)([O-])OP(=O)([O-])OC[C@H]1O[C@@H](n2cnc3c(N)ncnc32)[C@H](O)[C@@H]1OP(=O)([O-])[O-])[C@@H](O)C(=O)NCCC(=O)NCCS
Reaction SMILES (left to right): CCCCCC/C=C\CCCCCCCCC(=O)OC[C@@H](O)COP(=O)([O-])OCC[NH3+].CCCCCCCC/C=C\CCCCCCCC(=O)SCCNC(=O)CCNC(=O)[C@H](O)C(C)(C)COP(=O)([O-])OP(=O)([O-])OC[C@H]1O[C@@H](N2C=NC3=C2N=CN=C3N)[C@H](O)[C@@H]1OP(=O)([O-])[O-]>>CCCCCC/C=C\CCCCCCCCC(=O)OC[C@H](COP(=O)([O-])OCC[NH3+])OC(=O)CCCCCCC/C=C\CCCCCCCC.CC(C)(COP(=O)([O-])OP(=O)([O-])OC[C@H]1O[C@@H](N2C=NC3=C2N=CN=C3N)[C@H](O)[C@@H]1OP(=O)([O-])[O-])[C@@H](O)C(=O)NCCC(=O)NCCS
Status: approved, chemically balanced.

Enzymes curated in Swiss-Prot (2 proteins, 2 organisms):
- Mus musculus (Mouse): Mboat1, Membrane-bound glycerophospholipid O-acyltransferase 1 (Q8BH98; physiological direction left-to-right; experimental; PMID:27048541)
- Homo sapiens (Human): MBOAT1, Membrane-bound glycerophospholipid O-acyltransferase 1 (Q6ZNC8; physiological direction left-to-right; by similarity)

Literature: PMID:27048541
